# PNPLA4, patatin-like phospholipase domain containing 4 (Macaca mulatta)

Lipid-related gene in the LIPID MAPS Proteome Database (LMP014647). Gene ID 708139. UniProt F7E9K3.

Synonyms: PNPLA2;
Alternate names: patatin-like phospholipase domain-containing protein 4;
Map Location: chromosome:X
Similarity: Contains patatin domain.
KEGG pathways: Retinol metabolism
GO process: lipid metabolic process (IEA)
Domains: Acyl transferase/acyl hydrolase/lysophospholipase; Patatin/Phospholipase A2-related